Protein: CEP192 (centrosomal protein 192)
Species: Homo sapiens
Database: PhosphoSitePlus regulatory sites
Protein type: Cell cycle regulation; Microtubule-binding
UniProt: Q8TEP8

Modified sites with a known effect (2):
- T44 phosphorylation: GLPVAVStLARDRSS | function: molecular association, regulation | process: cell cycle regulation; cytoskeletal reorganization | protein binding: PLK1 (induced) | note: required for proper spindle formation and mitotic progression | PMID 26012549
- S995 phosphorylation: TSPLSHSsPSEISGT | function: molecular association, regulation | process: cell cycle regulation; cytoskeletal reorganization | protein binding: PLK1 (induced) | note: required for proper spindle formation and mitotic progression | PMID 26012549
